An enzyme

Reaction
* quinaldate + acceptor + H2O = kynurenate + reduced acceptor

Reactions in KEGG
* 2-Quinolinecarboxylic acid + Acceptor + H2O <=> 4-Hydroxy-2-quinolinecarboxylic acid + Reduced acceptor (R03687)

Substrates
* quinaldate; acceptor; H2O

Products
* kynurenate; reduced acceptor

The enzyme described above: quinaldate 4-oxidoreductase
EC 1.3.99.18
Class: Oxidoreductases > Acting on the CH-CH group of donors > With unknown physiological acceptors
Systematic name: quinoline-2-carboxylate:acceptor 4-oxidoreductase (hydroxylating)
Also called: quinaldic acid 4-oxidoreductase

Comment
* The enzyme from Pseudomonas sp. AK2 also acts on quinoline-8-carboxylate, whereas that from Serratia marcescens 2CC-1 will oxidize nicotinate; quinaldate is a substrate for both of these enzymes. 2,4,6-Trinitrobenzene sulfonate, 1,4-benzoquinone, 1,2-naphthoquinone, nitroblue tetrazolium, thionine and menadione will serve as an electron acceptor for the former enzyme and ferricyanide for the latter; Meldola blue, iodonitrotetrazolium chloride, phenazine methosulfate, 2,6-dichlorophenolindophenol and cytochrome c will act as electron acceptors for both.

History
* EC 1.3.99.18 created 1999

References
* Sauter M et al. Microbial metabolism of quinoline and related compounds. XX. Quinaldic acid 4-oxidoreductase from Pseudomonas sp. AK-2 compared to other procaryotic molybdenum-containing hydroxylases. Biol Chem Hoppe Seyler 374:1037-46 (1993) PMID:8292263
* Fetzner S and Lingens F. Microbial metabolism of quinoline and related compounds. XVIII. Purification and some properties of the molybdenum- and iron-containing quinaldic acid 4-oxidoreductase from Serratia marcescens 2CC-1. Biol Chem Hoppe Seyler 374:363-76 (1993) PMID:8357532
